# Nerolidyl diphosphate
KEGG compound C06111
Also called: NPP

Properties:
Formula: C15H28O7P2
Exact mass: 382.1310
Mol weight: 382.33

Reactions:
trans,trans-Farnesyl diphosphate <=> Nerolidyl diphosphate (R02310, EC 5.5.1.-)

Classification:
Lipids > PR  Prenol lipids > PR01 Isoprenoids > PR0103 C15 isoprenoids (sesquiterpenes) > PR010301 Acyclic farnesane sesquiterpenoids
Phytochemical compounds > Terpenoids > Sesquiterpenoids (C15) > Farnesenes

Cross-references:
PubChem: 8373
LIPIDMAPS: LMPR0103010003
NIKKAJI: J683.186I
